Relations of Homo sapiens MIR3605 in Comparative Toxicogenomics Database, through Pathway Commons

MIR3605 is affected by birabresib [PMID 30076183]; paracetamol [PMID 29067470].